S-Anthraniloyl-L-cysteinyl-protein
KEGG compound C21488

[Properties]
* Formula: C10H11N2O2SR

[Reactions]
* Anthraniloyl-CoA + L-Cysteinyl-protein <=> S-Anthraniloyl-L-cysteinyl-protein + CoA (R11586, EC 2.3.1.262)
* S-Anthraniloyl-L-cysteinyl-protein + Malonyl-CoA <=> (2-Aminobenzoyl)acetyl-CoA + CO2 + S-Anthraniloyl-L-cysteinyl-protein (R11587, EC 2.3.1.262)

[Pathways]
* Phenazine biosynthesis (map00405)
* Metabolic pathways (map01100)
* Biosynthesis of secondary metabolites (map01110)

[Comment]
* Generic compound in reaction hierarchy

[Cross-references]
* PubChem: 333497471
